EC 2.7.1.12: gluconokinase (BRENDA)
Reaction: ATP + D-gluconate = ADP + 6-phospho-D-gluconate
Class: Transferases > Transferring phosphorus-containing groups > Phosphotransferases with an alcohol group as acceptor
Synonyms: C9orf103, C9orf103 isoform I, C9orf103 isoform II, gluconate kinase, gluconokinase, gluconokinase (phosphorylating), gntK, serine/threonine-protein kinase PAK 2, serine/threonine-protein kinase PAK 3
BRENDA pathways: ketogluconate metabolism
KEGG pathways: Biosynthesis of secondary metabolites; Microbial metabolism in diverse environments; Pentose phosphate pathway
MetaCyc pathways: D-gluconate degradation; L-idonate degradation; sorbitol biosynthesis II

Protein:
- Zymomonas mobilis, Mycolicibacterium phlei, Escherichia coli, Escherichia coli B / ATCC 11303, Pseudomonas fluorescens, Sus scrofa, Pseudomonas sp., Corynebacterium glutamicum [Zachariou 1985, Szymona 1970, Cohen 1951, Narrod 1956, Leder 1957, Coffee 1972, Kraft 2001, Kraft 2002, Tsukatani 2005, Hwang 2012]
- Cd; Azospirillum brasilense, Azospirillum brasilense Cd [Leyva 2008]
- K-12; Escherichia coli [Tong 1996, Izu 1996]
- baker's yeast and brewer's yeast; Saccharomyces cerevisiae [Sable 1952]
- carp; Cyprinus carpio [Nagayama 1980]
- eel; Anguilla japonica [Nagayama 1980]
- rainbow trout; Oncorhynchus mykiss [Nagayama 1980]
- yellowtail; Seriola quinqueradiata [Nagayama 1980]
- Cgl2485 (Q8NMT0); Corynebacterium glutamicum [Porco 2008]
- IDNK (Q5T6J7); Homo sapiens [Rohatgi 2015, Rohatgi 2014, Wu 2020]
- IDNK (Q5T6J7) (IDNK (Q5T6J7): isoform 1; IDNK (Q5T6J7): isoform 2); Homo sapiens [Rolfsson 2013]
- SPAC4G9.12 (Q10242) (the strain is lacking the zinc-responsive transcriptional repressor Loz1 with the goal of identifying metabolic pathways that are altered by cellular zinc status); Schizosaccharomyces pombe, Schizosaccharomyces pombe ATCC 24843 [Corkins 2017]

Reaction and mechanism:
- ATP + D-gluconate = ADP + 6-phospho-D-gluconate (reaction follows a ternary complex mechanism, with ATP binding first); Homo sapiens [Rohatgi 2015]
- ATP + D-gluconate = ADP + 6-phospho-D-gluconate (sequential probably random mechanism); Pseudomonas sp. [Coffee 1972]

Natural substrates and products:
- ATP + D-gluconate -> ADP + 6-phospho-D-gluconate; Zymomonas mobilis, Pseudomonas fluorescens, Sus scrofa, Pseudomonas sp., Escherichia coli [Zachariou 1985, Narrod 1956, Leder 1957, Coffee 1972, Tong 1996, Izu 1996, Kraft 2001, Kraft 2002]
- ATP + D-gluconate -> ADP + 6-phospho-D-gluconate (6-phosphogluconate dehydrogenase (Gcd1) and gluconate kinase (Idn1) act together to shunt glucose into the pentose phosphate pathway, creating an alternative route for directing glucose into the pentose phosphate pathway that bypasses hexokinase and the rate-limiting enzyme glucose-6-phosphate dehydrogenase); Schizosaccharomyces pombe, Schizosaccharomyces pombe ATCC 24843 [Corkins 2017]
- ATP + D-gluconate -> ADP + 6-phospho-D-gluconate (conversion of glucose to pyruvate); Saccharomyces cerevisiae [Sable 1952]
- ATP + D-gluconate -> ADP + 6-phospho-D-gluconate (enzyme of the oxidative pathway in glucose-grown bacteria); Escherichia coli, Escherichia coli B / ATCC 11303 [Cohen 1951]
- ATP + D-gluconate -> ADP + 6-phospho-D-gluconate (enzyme probably acts as a key enzyme in regulating glucose oxidation in the liver of fish); Cyprinus carpio, Oncorhynchus mykiss, Seriola quinqueradiata, Anguilla japonica [Nagayama 1980]
- D-gluconate + ATP -> 6-phospho-D-gluconate + ADP; Corynebacterium glutamicum, Azospirillum brasilense, Azospirillum brasilense Cd [Porco 2008, Leyva 2008]

Substrates and products:
- no substrates: D-glucose, D-galactose, D-fructose, D-mannose and D-glucosamine, D-ribose, D-ribulose, D-arabinose, D-xylulose, D-xylose and D-erythrose; Homo sapiens [Rohatgi 2014]
- ATP + D-gluconate -> ADP + 6-phospho-D-gluconate; Cyprinus carpio, Oncorhynchus mykiss, Seriola quinqueradiata, Anguilla japonica, Escherichia coli, Escherichia coli B / ATCC 11303, Saccharomyces cerevisiae, Homo sapiens, Schizosaccharomyces pombe, Schizosaccharomyces pombe ATCC 24843 [Nagayama 1980, Cohen 1951, Sable 1952, Rolfsson 2013, Rohatgi 2015, Rohatgi 2014, Corkins 2017]
- ATP + D-gluconate -> ADP + 6-phospho-D-gluconate (and ATP); Pseudomonas sp. [Coffee 1972]
- ATP + D-gluconate -> ADP + 6-phospho-D-gluconate (strict specificity for D-gluconate); Sus scrofa, Pseudomonas sp. [Leder 1957, Coffee 1972]
- ATP + D-glucono-1,5-lactone -> ADP + 6-phospho-D-glucono-1,5-lactone; Homo sapiens [Rohatgi 2014]
- CTP + D-gluconate -> CDP + 6-phospho-D-gluconate; Homo sapiens [Rohatgi 2014]
- GTP + D-gluconate -> GDP + 6-phospho-D-gluconate; Homo sapiens [Rohatgi 2014]
- GTP + D-gluconate -> GDP + 6-phospho-D-gluconate (25% of the activity with ATP); Sus scrofa [Leder 1957]
- ITP + D-gluconate -> IDP + 6-phospho-D-gluconate (60% of the activity with ATP); Sus scrofa [Leder 1957]
- UTP + D-gluconate -> UDP + 6-phospho-D-gluconate; Homo sapiens [Rohatgi 2014]
- UTP + D-gluconate -> UDP + 6-phospho-D-gluconate (130% of the activity with ATP); Sus scrofa [Leder 1957]

Cofactors:
- ATP; Azospirillum brasilense [Leyva 2008]

Metals and ions:
- Ca2+ (can partially replace Mg2+ in activation); Sus scrofa [Leder 1957]
- Co2+ (can partially replace Mg2+ in activation); Sus scrofa [Leder 1957]
- Mg2+ (Km: 1.68 mM); Saccharomyces cerevisiae [Sable 1952]
- Mg2+ (activates); Escherichia coli, Saccharomyces cerevisiae, Sus scrofa [Cohen 1951, Sable 1952, Leder 1957]
- Mg2+ (at each level of ATP the optimal molar concentration of Mg2+ is one-half that of ATP, higher concentration inhibits); Sus scrofa [Leder 1957]
- Mg2+ (inhibition above); Saccharomyces cerevisiae [Sable 1952]
- Mg2+ (optimum concentration: 5-7 mM); Saccharomyces cerevisiae [Sable 1952]
- Mg2+ (required, maximal activation at a Mg2+ : ATP ratio of 1.0-2.0); Pseudomonas sp. [Coffee 1972]
- MgCl2 (10 mM are included in assay medium); Azospirillum brasilense [Leyva 2008]
- Mn2+ (60% as effective as Mg2+ in activation); Pseudomonas sp. [Coffee 1972]
- Mn2+ (can partially replace Mg2+ in activation); Sus scrofa [Leder 1957]
- Zn2+ (can partially replace Mg2+ in activation); Sus scrofa [Leder 1957]

Activators (+):
- gluconate (6-phosphogluconate dehydrogenase, although constituvely expressed, shows a 3fold higher specific level in gluconate grown cells than those grown in fructose under similar conditions); Corynebacterium glutamicum [Porco 2008]
- gluconic acid (gluconokinase is induced upon exposure to gluconic acid); Azospirillum brasilense [Leyva 2008]

Inhibitors (-):
- not: iodoacetate; Sus scrofa [Leder 1957]
- Cu2+ (ATP protects); Sus scrofa [Leder 1957]
- D-gluconate (binds to an enzyme-ADP complex forming a dead-end complex); Homo sapiens [Rohatgi 2015]
- dADP (weak); Pseudomonas sp. [Coffee 1972]
- IDP (weak); Pseudomonas sp. [Coffee 1972]
- Mg2+ (at each level of ATP the optimal molar concentration of Mg2+ is one-half that of ATP, higher concentration inhibits); Sus scrofa [Leder 1957]
- Mg2+ (optimal activation at 5-7 mM, inhibition above); Saccharomyces cerevisiae [Sable 1952]
- NaF; Mycolicibacterium phlei [Szymona 1970]
- NaF (not); Sus scrofa [Leder 1957]
- p-chloromercuribenzoate; Sus scrofa [Leder 1957]
- ZnSO4; Mycolicibacterium phlei [Szymona 1970]

KM:
- 30°C, 0.34-4.1 mM with D-gluconate as substrate, depending on organism; Cyprinus carpio, Oncorhynchus mykiss, Seriola quinqueradiata, Anguilla japonica [Nagayama 1980]
- isothermal titration calorimetry to determine kinetic and thermodynamic properties. The KM for ATP lies in the range 0.1 to 0.3 mM at varying concentrations of Glcn. The KM of D-glucuronate is in the range 0.2 to 0.3 mM, pH 7.2, 25°C; Homo sapiens [Rohatgi 2015]
- method for quantification of D-gluconate by use of immobilized enzyme; Escherichia coli [Tsukatani 2005]
- 0.02 mM for D-gluconate; Escherichia coli [Izu 1996]
- 0.033 mM for D-gluconate; Zymomonas mobilis [Zachariou 1985]
- 0.042 mM for D-gluconate (25°C, pH 7); Escherichia coli [Izu 1996]
- 0.045 mM for ATP; Escherichia coli [Izu 1996]
- 0.106 mM for D-gluconate (pH 7.2, temperature not specified in the publication); Homo sapiens [Rohatgi 2014]
- 0.116 mM for ATP (30°C, pH 7.5); Pseudomonas sp. [Coffee 1972]
- 0.123 mM for ATP (25°C, pH 7); Escherichia coli [Izu 1996]
- 0.2 mM for ATP (30°C, pH 7.6); Saccharomyces cerevisiae [Sable 1952]
- 0.212 mM for D-gluconate (25°C, pH 8, gene gntU); Escherichia coli [Tong 1996]
- 0.344 mM for ATP (pH 7.2, temperature not specified in the publication); Homo sapiens [Rohatgi 2014]
- 1.04 mM for ATP (30°C, pH 7.5); Pseudomonas sp. [Coffee 1972]
- 1.74 mM for D-gluconate (30°C, pH 7.6); Saccharomyces cerevisiae [Sable 1952]

kcat:
- 9.3 s-1 for D-gluconate (pH 7.2, temperature not specified in the publication); Homo sapiens [Rohatgi 2014]
- 9.5 s-1 for ATP (pH 7.2, temperature not specified in the publication); Homo sapiens [Rohatgi 2014]

kcat/KM:
- 28 mM-1 s-1 for ATP (pH 7.2, temperature not specified in the publication); Homo sapiens [Rohatgi 2014]
- 89 mM-1 s-1 for D-gluconate (pH 7.2, temperature not specified in the publication); Homo sapiens [Rohatgi 2014]

Specific activity:
- 35.1 microliter of CO2 per h per mg of protein; Pseudomonas fluorescens [Narrod 1956]
- at six concentrations (4.6-90.6 mM) of gluconate added to culture medium for Azospirillum brasilense Cd grown in TYG medium, activity of gluconokinase activity is positively affected; Azospirillum brasilense [Leyva 2008]
- gluconokinase activity significantly increases in inoculated mesquite plants incubated for 23 days, inoculation is not enhanced after 15 days of incubation; Azospirillum brasilense [Leyva 2008]
- while increased gluconokinase activity results only in inoculated treatments, older non-inoculated seedlings maintained the same activity as younger seedlings and the sum of activities of the roots and the negative control is still lower than activity in inoculated plants; Azospirillum brasilense [Leyva 2008]
- 0.00035 µmol/min/mg (strain TUG287(pTC222)); Escherichia coli [Tong 1996]
- 0.00088 µmol/min/mg (strain TUG287); Escherichia coli [Tong 1996]
- 0.00621 µmol/min/mg (strain TUG287(pTC223)); Escherichia coli [Tong 1996]
- 0.047 µmol/min/mg (activity of glucokinase in Corynebacterium glutamicum (ATCC 13032) culture in MCGC medium at 37°C, supplemented with 0.5% gluconate); Corynebacterium glutamicum [Porco 2008]
- 0.388 µmol/min/mg (activity of glucokinase expressed in Escherichia strain M1-8, supplemented with fructose as carbon source); Corynebacterium glutamicum [Porco 2008]
- 0.64 µmol/min/mg; Sus scrofa [Leder 1957]
- 0.6547 µmol/min/mg (strain W1485); Escherichia coli [Tong 1996]
- 0.6725 µmol/min/mg (strain TUG287(pTC220)); Escherichia coli [Tong 1996]
- 1.429 µmol/min/mg (transformed Escherichia coli cells (strain DH5alpha carrying the pTAEK plasmid), grown in Lb and collected during the exponential phase, then cultivated in CAA medium with 0.2% fructose as carbon source); Corynebacterium glutamicum [Porco 2008]
- 2.894 µmol/min/mg (transformed Escherichia coli cells (mutant TGN282 carrying the pTAEK plasmid), grown in Lb and collected during the exponential phase, then cultivated in CAA medium with 0.2% fructose as carbon source); Corynebacterium glutamicum [Porco 2008]
- 250 µmol/min/mg (thermoresistant gluconokinase encoded by th gntK); Escherichia coli [Izu 1996]
- 30 µmol/min/mg; Escherichia coli [Izu 1996]

Function:
- drug target (gluconokinase IDNK plays a key role in the proliferation and apoptosis of HCC cells. It may be a candidate therapeutic target for hepatocellular carcinoma); Homo sapiens [Wu 2020]
- malfunction (inactivation of the gluconate kinase gene leads to a 51.8% increase in intracellular NADPH concentration, which results in a 49.9% increase in L-ornithine production); Corynebacterium glutamicum [Hwang 2012]
- metabolism (6-phosphogluconate dehydrogenase (Gcd1) and gluconate kinase (Idn1) act together to shunt glucose into the pentose phosphate pathway, creating an alternative route for directing glucose into the pentose phosphate pathway that bypasses hexokinase and the rate-limiting enzyme glucose-6-phosphate dehydrogenase); Schizosaccharomyces pombe [Corkins 2017]
- metabolism (pentose phosphate pathway); Corynebacterium glutamicum [Porco 2008]
- metabolism (phosphogluconate pathway, bacterial enzyme is active in young, non-inoculated mesquite seedlings growing under hydroponic conditions); Azospirillum brasilense [Leyva 2008]
- physiological function (gluconokinase IDNK promotes cell proliferation and inhibits apoptosis in hepatocellular carcinoma); Homo sapiens [Wu 2020]
- physiological function (when azospirillum brasilense Cd bacteria are inoculated on the root system, the roots exhibit much higher activity of gluconokinase); Azospirillum brasilense [Leyva 2008]

Expression:
- up-regulated (glucokinase is induced upon exposure to gluconic acid); Azospirillum brasilense [Leyva 2008]

Source tissue:
- BEL-7404 cell; Homo sapiens [Wu 2020]
- cell culture; Corynebacterium glutamicum [Porco 2008]
- hepatoma cell; Homo sapiens [Wu 2020]
- Huh-7 cell; Homo sapiens [Wu 2020]
- kidney; Sus scrofa [Leder 1957]
- liver; Cyprinus carpio, Oncorhynchus mykiss, Seriola quinqueradiata, Anguilla japonica [Nagayama 1980]

Subunits:
- dimer (and tetramer, 2 * 23326, calculated, 2 * 21800, SDS-PAGE); Homo sapiens [Rohatgi 2014]
- homodimer (2 * 18400, SDS-PAGE); Escherichia coli [Izu 1996]
- homodimer (crystallization studies); Escherichia coli [Kraft 2002]
- monomer (1 * 18000); Zymomonas mobilis [Zachariou 1985]
- tetramer (and dimer, 4 * 23326, calculated, 4 * 21800, SDS-PAGE); Homo sapiens [Rohatgi 2014]
- trimer (alpha3, 3 * 29500); Escherichia coli [Izu 1996]

Molecular weight:
- 100000 Da; Escherichia coli [Izu 1996]
- 18000 Da; Zymomonas mobilis [Zachariou 1985]
- 18000 Da (predicted from 167 amino acids of gluconate kinase); Corynebacterium glutamicum [Porco 2008]
- 18400 Da (2 * 18400, SDS-PAGE); Escherichia coli [Izu 1996]
- 21800 Da; Homo sapiens [Rohatgi 2014]
- 29500 Da (alpha3, 3 * 29500); Escherichia coli [Izu 1996]
- 38000 Da (gel filtration); Escherichia coli [Izu 1996]
- 41800 Da (PAGE); Homo sapiens [Rohatgi 2014]
- 85000 Da (PAGE); Homo sapiens [Rohatgi 2014]

pH optimum:
- 6; Cyprinus carpio, Oncorhynchus mykiss, Seriola quinqueradiata, Anguilla japonica [Nagayama 1980]
- 6.2; Sus scrofa [Leder 1957]
- 7.2; Saccharomyces cerevisiae [Sable 1952]
- 7.6 (assay at); Azospirillum brasilense [Leyva 2008]
- 7.8-8.2; Pseudomonas sp. [Coffee 1972]
- 8-10.5; Mycolicibacterium phlei [Szymona 1970]

pH range:
- 5.1-8.4 (pH 5.1: about 25% of activity maximum, pH 8.4: about 50% of activity maximum); Sus scrofa [Leder 1957]
- 5.4-6.8 (about 50% of activity maximum at pH 5.4 and 6.8); Cyprinus carpio, Oncorhynchus mykiss, Seriola quinqueradiata, Anguilla japonica [Nagayama 1980]
- 6-9 (pH 6: about 30% of activity maximum, pH 9: about 40% of activity maximum); Saccharomyces cerevisiae [Sable 1952]

Temperature optimum:
- 20 °C (assay at); Homo sapiens [Rolfsson 2013]
- 30 °C (assay at); Pseudomonas sp. [Coffee 1972]
- 34 °C (assay at); Sus scrofa [Leder 1957]
- 37 °C (assay at); Corynebacterium glutamicum, Azospirillum brasilense [Porco 2008, Leyva 2008]
- 45 °C (thermoresistant gluconokinase encoded by th gntK); Escherichia coli [Izu 1996]
- 55 °C; Escherichia coli [Izu 1996]

Thermal stability:
- 50 °C (after 40 min, 50% loss of activity); Escherichia coli [Izu 1996]

Storage:
- -15°C, 10% loss of activity after 3 weeks; Sus scrofa [Leder 1957]
- 3°C, 50% loss of activity after 3 weeks; Sus scrofa [Leder 1957]

Crystal structure:
- hanging-drop vapour-diffusion method with polyethylene glycol 6000 and lithium chloride as precipitants, three crystal forms obtained, space group C2 with a : 75, b : 79.3, c : 70.2 A and beta : 105.3°, space group P212121 with a : 52, b : 79.3, c : 89.8 A and space group P21212 with a : 70.1, b : 74.1 and c : 78.9 A; Escherichia coli [Kraft 2001]

Cloning:
- expressed in in human HeLa cell lysates; Homo sapiens [Rolfsson 2013]
- expression in Escherichia coli; Homo sapiens, Schizosaccharomyces pombe [Rohatgi 2014, Corkins 2017]
- expression in Escherichia coli Hfr6GDELTAMD2, TUG287 and M6; Escherichia coli [Tong 1996]
- in Escherichia coli; Corynebacterium glutamicum [Porco 2008]

Purification:
- baker's yeast and brewer's yeast; Saccharomyces cerevisiae [Sable 1952]
- partial; Escherichia coli, Sus scrofa [Cohen 1951, Leder 1957]

Application:
- nutrition (method for quantification of D-gluconate in honeys, vinegars and noble rot wines by use of immobilized enzyme); Escherichia coli [Tsukatani 2005]

Names used:
- C9orf103; Homo sapiens [Rolfsson 2013, Rohatgi 2014]
- C9orf103 isoform I; Homo sapiens [Rolfsson 2013]
- C9orf103 isoform II; Homo sapiens [Rolfsson 2013]
- gluconate kinase; Corynebacterium glutamicum [Hwang 2012]
- gluconokinase; Corynebacterium glutamicum, Azospirillum brasilense, Homo sapiens [Porco 2008, Leyva 2008, Rolfsson 2013]
- gluconokinase IDNK; Homo sapiens [Wu 2020]
- gntK; Corynebacterium glutamicum, Homo sapiens [Porco 2008, Hwang 2012, Rohatgi 2014]
- Idn1 gluconate kinase; Schizosaccharomyces pombe [Corkins 2017]
- IdnK; Homo sapiens [Rohatgi 2014]

References:
[Zachariou 1985] Zachariou, M.; Scopes, R.K. Gluconate kinase from Zymomonas mobilis: isolation and characteristics (1985), Biochem. Int., 10, 367-371.
[Nagayama 1980] Nagayama, F.; Suzuki, H.; Oshima, T. Gluconokinase of fish liver (1980), Nippon Suisan Gakkaishi, 46, 783.
[Szymona 1970] Szymona, M.; Kowalska, H. ATP: D-gluconate 6-phosphotransferase of Mycobacterium phlei (1970), Ann. Univ. Mariae Curie Sklodowska Med., 25, 371-381.
[Cohen 1951] Cohen, S.S. Gluconokinase and the oxidative path of glucose-6-phosphate utilization (1951), J. Biol. Chem., 189, 617-628.
[Sable 1952] Sable, H.Z.; Guarino, A.J. Phosphorylation of gluconate in yeast extracts (1952), J. Biol. Chem., 196, 395-402.
[Narrod 1956] Narrod, S.A.; Wood, W.A. Carbohydrate oxidation by pseudomonas fluorescens. V. Evidence for gluconokinase and 2-ketogluconokinase (1956), J. Biol. Chem., 220, 45-55.
[Leder 1957] Leder, I.G. Hog kidney gluconokinase (1957), J. Biol. Chem., 225, 125-136.
[Coffee 1972] Coffee, C.J.; Hu, A.S.L. The kinetic characterization of gluconokinase from a pseudomonad (1972), Arch. Biochem. Biophys., 149, 549-559.
[Tong 1996] Tong, S.; Porco, A.; Isturiz, T.; Conway, T. Cloning and molecular genetic characterization of the Escherichia coli gntR, gntK, and gntU genes of GntI, the main system for gluconate metabolism (1996), J. Bacteriol., 178, 3260-3269.
[Izu 1996] Izu, H.; Adachi, O.; Yamada, M. Purification and characterization of the Escherichia coli thermoresistant glucokinase encoded by the gntK gene (1996), FEBS Lett., 394, 14-16.
[Kraft 2001] Kraft, L.; Sprenger, G.A.; Lindqvist, Y. Crystallization and preliminary X-ray crystallographic studies of recombinant thermoresistant gluconate kinase GntK from Escherichia coli (2001), Acta Crystallogr. Sect. D, 57, 1159-1161.
[Kraft 2002] Kraft, L.; Sprenger, G.A.; Lindqvist, Y. Conformational changes during the catalytic cycle of gluconate kinase as revealed by X-ray crystallography (2002), J. Mol. Biol., 318, 1057-1069.
[Tsukatani 2005] Tsukatani, T.; Matsumoto, K. Fluorometric quantification of total D-gluconate by a flow-injection system using an immobilized-enzyme reactor (2005), Anal. Chim. Acta, 530, 221-225.
[Porco 2008] Porco, A.; Gamero, E.E.; Mylonas, E.; Isturiz, T. Gluconate as suitable potential reduction supplier in Corynebacterium glutamicum: cloning and expression of gntP and gntK in Escherichia coli (2008), Biol. Res., 41, 349-358.
[Leyva 2008] Leyva, L.A.; Bashan, Y. Activity of two catabolic enzymes of the phosphogluconate pathway in mesquite roots inoculated with Azospirillum brasilense Cd (2008), Plant Physiol. Biochem., 46, 898-904.
[Rolfsson 2013] Rolfsson, O.; Paglia, G.; Magnusdottir, M.; Palsson, B.O.; Thiele, I. Inferring the metabolism of human orphan metabolites from their metabolic network context affirms human gluconokinase activity (2013), Biochem. J., 449, 427-435.
[Hwang 2012] Hwang, G.H.; Cho, J.Y. Implication of gluconate kinase activity in L-ornithine biosynthesis in Corynebacterium glutamicum (2012), J. Ind. Microbiol. Biotechnol., 39, 1869-1874.
[Rohatgi 2015] Rohatgi, N.; Gudmundsson, S.; Rolfsson, O. Kinetic analysis of gluconate phosphorylation by human gluconokinase using isothermal titration calorimetry (2015), FEBS Lett., 589, 3548-3555.
[Rohatgi 2014] Rohatgi, N.; Nielsen, T.; Bjorn, S.; Axelsson, I.; Paglia, G.; Voldborg, B.; Palsson, B.; Rolfsson, O. Biochemical characterization of human gluconokinase and the proposed metabolic impact of gluconic acid as determined by constraint based metabolic network analysis (2014), PLoS ONE, 9, e98760.
[Corkins 2017] Corkins, M.E.; Wilson, S.; Cocuron, J.C.; Alonso, A.P.; Bird, A.J. The gluconate shunt is an alternative route for directing glucose into the pentose phosphate pathway in fission yeast (2017), J. Biol. Chem., 292, 13823-13832 .
[Wu 2020] Wu, X.M.; Jin, C.; Gu, Y.L.; Chen, W.Q.; Zhu, M.Q.; Zhang, S.; Zhang, Z. Gluconokinase IDNK promotes cell proliferation and inhibits aoptosis in hepatocellular carcinoma (2020), OncoTargets Ther., 13, 1767-1776 .